RNA Polymerase I Holoenzyme (Human) (RNA Polymerase I Holoenzyme (Human) [nucleoplasm])
Signalling relations curated in SPIKE. Organism: Homo sapiens.
Generated from Reactome RNA_Polymerase_I_Holoenzyme__Human___nucleoplasm_1

- Complex with members: POLR1C, POLR2H, POLR1A, POLR1D, POLR1B, POLR2K
- Member of: Active RNA Polymerase I (complex); RNA Polymerase I promoter escape complex (complex)
- Downstream: RNA Polymerase I Holoenzyme (Human) activates (+) rDNA by transcription regulation [Werner 2009, PMID 19896367]